6-fluorotestosterone
Danio rerio, Comparative Toxicogenomics Database, MeSH C017321

Interactions in context:
- 17 alpha-Hydroxyprogesterone Caproate inhibits the reaction [[6-fluorotestosterone co-treated with Norgestrel] binds to and results in increased activity of AR protein] (PMID 33049310)
- 17-alpha-Hydroxyprogesterone inhibits the reaction [[6-fluorotestosterone co-treated with Norgestrel] binds to and results in increased activity of AR protein] (PMID 33049310)
- 1-hydroxypyrene inhibits the reaction [[6-fluorotestosterone co-treated with Norgestrel] binds to and results in increased activity of AR protein] (PMID 33049310)
- 2,2',4,4'-tetrahydroxybenzophenone inhibits the reaction [[6-fluorotestosterone co-treated with Norgestrel] binds to and results in increased activity of AR protein] (PMID 33049310)
- 2,2-bis(4-hydroxyphenyl)-1,1,1-trichloroethane inhibits the reaction [[6-fluorotestosterone co-treated with Norgestrel] binds to and results in increased activity of AR protein] (PMID 33049310)
- 2,2'-bisphenol F inhibits the reaction [[6-fluorotestosterone co-treated with Norgestrel] binds to and results in increased activity of AR protein] (PMID 33049310)
- 2,2'-dihydroxy-6,6'-dinaphthyldisulfide inhibits the reaction [[6-fluorotestosterone co-treated with Norgestrel] binds to and results in increased activity of AR protein] (PMID 33049310)
- 2,4,6-triiodophenol inhibits the reaction [[6-fluorotestosterone co-treated with Norgestrel] binds to and results in increased activity of AR protein] (PMID 33049310)
- 2-chloro-4-phenylphenol inhibits the reaction [[6-fluorotestosterone co-treated with Norgestrel] binds to and results in increased activity of AR protein] (PMID 33049310)
- 2-tolidine inhibits the reaction [[6-fluorotestosterone co-treated with Norgestrel] binds to and results in increased activity of AR protein] (PMID 33049310)
- 3-phenoxybenzylalcohol inhibits the reaction [[6-fluorotestosterone co-treated with Norgestrel] binds to and results in increased activity of AR protein] (PMID 33049310)
- 4,4'-dichlorodiphenyl sulfone inhibits the reaction [[6-fluorotestosterone co-treated with Norgestrel] binds to and results in increased activity of AR protein] (PMID 33049310)
- 4-cumylphenol inhibits the reaction [[6-fluorotestosterone co-treated with Norgestrel] binds to and results in increased activity of AR protein] (PMID 33049310)
- 4-phenylphenol inhibits the reaction [[6-fluorotestosterone co-treated with Norgestrel] binds to and results in increased activity of AR protein] (PMID 33049310)
- [6-fluorotestosterone co-treated with Norgestrel] binds to and results in increased activity of AR protein (PMID 33049310)
- 7-dimethylamino-4-methylcoumarin inhibits the reaction [[6-fluorotestosterone co-treated with Norgestrel] binds to and results in increased activity of AR protein] (PMID 33049310)
- 9,10-Dimethyl-1,2-benzanthracene inhibits the reaction [[6-fluorotestosterone co-treated with Norgestrel] binds to and results in increased activity of AR protein] (PMID 33049310)
- 9-phenanthrol inhibits the reaction [[6-fluorotestosterone co-treated with Norgestrel] binds to and results in increased activity of AR protein] (PMID 33049310)
- acetochlor inhibits the reaction [[6-fluorotestosterone co-treated with Norgestrel] binds to and results in increased activity of AR protein] (PMID 33049310)
- afimoxifene inhibits the reaction [[6-fluorotestosterone co-treated with Norgestrel] binds to and results in increased activity of AR protein] (PMID 33049310)
- alpha-isomethylionone inhibits the reaction [[6-fluorotestosterone co-treated with Norgestrel] binds to and results in increased activity of AR protein] (PMID 33049310)
- Androstenedione inhibits the reaction [[6-fluorotestosterone co-treated with Norgestrel] binds to and results in increased activity of AR protein] (PMID 33049310)
- Apigenin inhibits the reaction [[6-fluorotestosterone co-treated with Norgestrel] binds to and results in increased activity of AR protein] (PMID 33049310)
- atraric acid inhibits the reaction [[6-fluorotestosterone co-treated with Norgestrel] binds to and results in increased activity of AR protein] (PMID 33049310)
- Azinphosmethyl inhibits the reaction [[6-fluorotestosterone co-treated with Norgestrel] binds to and results in increased activity of AR protein] (PMID 33049310)
- bicalutamide inhibits the reaction [[6-fluorotestosterone co-treated with Norgestrel] binds to and results in increased activity of AR protein] (PMID 33049310)
- biochanin A inhibits the reaction [[6-fluorotestosterone co-treated with Norgestrel] binds to and results in increased activity of AR protein] (PMID 33049310)
- bisphenol AF inhibits the reaction [[6-fluorotestosterone co-treated with Norgestrel] binds to and results in increased activity of AR protein] (PMID 33049310)
- bisphenol A inhibits the reaction [[6-fluorotestosterone co-treated with Norgestrel] binds to and results in increased activity of AR protein] (PMID 33049310)
- bisphenol S inhibits the reaction [[6-fluorotestosterone co-treated with Norgestrel] binds to and results in increased activity of AR protein] (PMID 33049310)
- bromadiolone inhibits the reaction [[6-fluorotestosterone co-treated with Norgestrel] binds to and results in increased activity of AR protein] (PMID 33049310)
- bromuconazole inhibits the reaction [[6-fluorotestosterone co-treated with Norgestrel] binds to and results in increased activity of AR protein] (PMID 33049310)
- butylphen inhibits the reaction [[6-fluorotestosterone co-treated with Norgestrel] binds to and results in increased activity of AR protein] (PMID 33049310)
- chlorobenzilate inhibits the reaction [[6-fluorotestosterone co-treated with Norgestrel] binds to and results in increased activity of AR protein] (PMID 33049310)
- chloroxylenol inhibits the reaction [[6-fluorotestosterone co-treated with Norgestrel] binds to and results in increased activity of AR protein] (PMID 33049310)
- chrysin inhibits the reaction [[6-fluorotestosterone co-treated with Norgestrel] binds to and results in increased activity of AR protein] (PMID 33049310)
- clorophene inhibits the reaction [[6-fluorotestosterone co-treated with Norgestrel] binds to and results in increased activity of AR protein] (PMID 33049310)
- Coumaphos inhibits the reaction [[6-fluorotestosterone co-treated with Norgestrel] binds to and results in increased activity of AR protein] (PMID 33049310)
- Cyproterone Acetate inhibits the reaction [[6-fluorotestosterone co-treated with Norgestrel] binds to and results in increased activity of AR protein] (PMID 33049310)
- d,d-T80-prallethrin inhibits the reaction [[6-fluorotestosterone co-treated with Norgestrel] binds to and results in increased activity of AR protein] (PMID 33049310)
- Dehydroepiandrosterone inhibits the reaction [[6-fluorotestosterone co-treated with Norgestrel] binds to and results in increased activity of AR protein] (PMID 33049310)
- devrinol inhibits the reaction [[6-fluorotestosterone co-treated with Norgestrel] binds to and results in increased activity of AR protein] (PMID 33049310)
- diallyl phthalate inhibits the reaction [[6-fluorotestosterone co-treated with Norgestrel] binds to and results in increased activity of AR protein] (PMID 33049310)
- Dibutyl Phthalate inhibits the reaction [[6-fluorotestosterone co-treated with Norgestrel] binds to and results in increased activity of AR protein] (PMID 33049310)
- Dichlorodiphenyldichloroethane inhibits the reaction [[6-fluorotestosterone co-treated with Norgestrel] binds to and results in increased activity of AR protein] (PMID 33049310)
- Dichlorodiphenyl Dichloroethylene inhibits the reaction [[6-fluorotestosterone co-treated with Norgestrel] binds to and results in increased activity of AR protein] (PMID 33049310)
- dicloran inhibits the reaction [[6-fluorotestosterone co-treated with Norgestrel] binds to and results in increased activity of AR protein] (PMID 33049310)
- dimethomorph inhibits the reaction [[6-fluorotestosterone co-treated with Norgestrel] binds to and results in increased activity of AR protein] (PMID 33049310)
- diniconazole inhibits the reaction [[6-fluorotestosterone co-treated with Norgestrel] binds to and results in increased activity of AR protein] (PMID 33049310)
- Diuron inhibits the reaction [[6-fluorotestosterone co-treated with Norgestrel] binds to and results in increased activity of AR protein] (PMID 33049310)
- Endosulfan inhibits the reaction [[6-fluorotestosterone co-treated with Norgestrel] binds to and results in increased activity of AR protein] (PMID 33049310)
- enilconazole inhibits the reaction [[6-fluorotestosterone co-treated with Norgestrel] binds to and results in increased activity of AR protein] (PMID 33049310)
- ethafluralin inhibits the reaction [[6-fluorotestosterone co-treated with Norgestrel] binds to and results in increased activity of AR protein] (PMID 33049310)
- Ethinyl Estradiol inhibits the reaction [[6-fluorotestosterone co-treated with Norgestrel] binds to and results in increased activity of AR protein] (PMID 33049310)
- fenamiphos inhibits the reaction [[6-fluorotestosterone co-treated with Norgestrel] binds to and results in increased activity of AR protein] (PMID 33049310)
- fenarimol inhibits the reaction [[6-fluorotestosterone co-treated with Norgestrel] binds to and results in increased activity of AR protein] (PMID 33049310)
- Fenitrothion inhibits the reaction [[6-fluorotestosterone co-treated with Norgestrel] binds to and results in increased activity of AR protein] (PMID 33049310)
- Fenthion inhibits the reaction [[6-fluorotestosterone co-treated with Norgestrel] binds to and results in increased activity of AR protein] (PMID 33049310)
- fludioxonil inhibits the reaction [[6-fluorotestosterone co-treated with Norgestrel] binds to and results in increased activity of AR protein] (PMID 33049310)
- flumetralin inhibits the reaction [[6-fluorotestosterone co-treated with Norgestrel] binds to and results in increased activity of AR protein] (PMID 33049310)
- fluoranthene inhibits the reaction [[6-fluorotestosterone co-treated with Norgestrel] binds to and results in increased activity of AR protein] (PMID 33049310)
- Flutamide inhibits the reaction [[6-fluorotestosterone co-treated with Norgestrel] binds to and results in increased activity of AR protein] (PMID 33049310)
- hydroxyflutamide inhibits the reaction [[6-fluorotestosterone co-treated with Norgestrel] binds to and results in increased activity of AR protein] (PMID 33049310)
- kaempferol inhibits the reaction [[6-fluorotestosterone co-treated with Norgestrel] binds to and results in increased activity of AR protein] (PMID 33049310)
- Melengestrol Acetate inhibits the reaction [[6-fluorotestosterone co-treated with Norgestrel] binds to and results in increased activity of AR protein] (PMID 33049310)
- Mestranol inhibits the reaction [[6-fluorotestosterone co-treated with Norgestrel] binds to and results in increased activity of AR protein] (PMID 33049310)
- Methoxychlor inhibits the reaction [[6-fluorotestosterone co-treated with Norgestrel] binds to and results in increased activity of AR protein] (PMID 33049310)
- Methyl Parathion inhibits the reaction [[6-fluorotestosterone co-treated with Norgestrel] binds to and results in increased activity of AR protein] (PMID 33049310)
- metolachlor inhibits the reaction [[6-fluorotestosterone co-treated with Norgestrel] binds to and results in increased activity of AR protein] (PMID 33049310)
- Mitotane inhibits the reaction [[6-fluorotestosterone co-treated with Norgestrel] binds to and results in increased activity of AR protein] (PMID 33049310)
- nilutamide inhibits the reaction [[6-fluorotestosterone co-treated with Norgestrel] binds to and results in increased activity of AR protein] (PMID 33049310)
- nitrofen inhibits the reaction [[6-fluorotestosterone co-treated with Norgestrel] binds to and results in increased activity of AR protein] (PMID 33049310)
- nonylphenol inhibits the reaction [[6-fluorotestosterone co-treated with Norgestrel] binds to and results in increased activity of AR protein] (PMID 33049310)
- Omite inhibits the reaction [[6-fluorotestosterone co-treated with Norgestrel] binds to and results in increased activity of AR protein] (PMID 33049310)
- o,p'-DDT inhibits the reaction [[6-fluorotestosterone co-treated with Norgestrel] binds to and results in increased activity of AR protein] (PMID 33049310)
- oryzalin inhibits the reaction [[6-fluorotestosterone co-treated with Norgestrel] binds to and results in increased activity of AR protein] (PMID 33049310)
- oxadiazon inhibits the reaction [[6-fluorotestosterone co-treated with Norgestrel] binds to and results in increased activity of AR protein] (PMID 33049310)
- oxybenzone inhibits the reaction [[6-fluorotestosterone co-treated with Norgestrel] binds to and results in increased activity of AR protein] (PMID 33049310)
- pendimethalin inhibits the reaction [[6-fluorotestosterone co-treated with Norgestrel] binds to and results in increased activity of AR protein] (PMID 33049310)
- perfluorooctane sulfonic acid inhibits the reaction [[6-fluorotestosterone co-treated with Norgestrel] binds to and results in increased activity of AR protein] (PMID 33049310)
- Permethrin inhibits the reaction [[6-fluorotestosterone co-treated with Norgestrel] binds to and results in increased activity of AR protein] (PMID 33049310)
- phenanthrene inhibits the reaction [[6-fluorotestosterone co-treated with Norgestrel] binds to and results in increased activity of AR protein] (PMID 33049310)
- phenothiazine inhibits the reaction [[6-fluorotestosterone co-treated with Norgestrel] binds to and results in increased activity of AR protein] (PMID 33049310)
- phosalone inhibits the reaction [[6-fluorotestosterone co-treated with Norgestrel] binds to and results in increased activity of AR protein] (PMID 33049310)
- phoxim inhibits the reaction [[6-fluorotestosterone co-treated with Norgestrel] binds to and results in increased activity of AR protein] (PMID 33049310)
- prochloraz inhibits the reaction [[6-fluorotestosterone co-treated with Norgestrel] binds to and results in increased activity of AR protein] (PMID 33049310)
- procymidone inhibits the reaction [[6-fluorotestosterone co-treated with Norgestrel] binds to and results in increased activity of AR protein] (PMID 33049310)
- pronamide inhibits the reaction [[6-fluorotestosterone co-treated with Norgestrel] binds to and results in increased activity of AR protein] (PMID 33049310)
- Propanil inhibits the reaction [[6-fluorotestosterone co-treated with Norgestrel] binds to and results in increased activity of AR protein] (PMID 33049310)
- propylparaben inhibits the reaction [[6-fluorotestosterone co-treated with Norgestrel] binds to and results in increased activity of AR protein] (PMID 33049310)
- p-tert-amylphenol inhibits the reaction [[6-fluorotestosterone co-treated with Norgestrel] binds to and results in increased activity of AR protein] (PMID 33049310)
- pyrene inhibits the reaction [[6-fluorotestosterone co-treated with Norgestrel] binds to and results in increased activity of AR protein] (PMID 33049310)
- tebuconazole inhibits the reaction [[6-fluorotestosterone co-treated with Norgestrel] binds to and results in increased activity of AR protein] (PMID 33049310)
- Testosterone Propionate inhibits the reaction [[6-fluorotestosterone co-treated with Norgestrel] binds to and results in increased activity of AR protein] (PMID 33049310)
- tetrachlorodian inhibits the reaction [[6-fluorotestosterone co-treated with Norgestrel] binds to and results in increased activity of AR protein] (PMID 33049310)
- Tetrachlorvinphos inhibits the reaction [[6-fluorotestosterone co-treated with Norgestrel] binds to and results in increased activity of AR protein] (PMID 33049310)
- tri-(2-ethylhexyl)trimellitate inhibits the reaction [[6-fluorotestosterone co-treated with Norgestrel] binds to and results in increased activity of AR protein] (PMID 33049310)
- Triclosan inhibits the reaction [[6-fluorotestosterone co-treated with Norgestrel] binds to and results in increased activity of AR protein] (PMID 33049310)
- triflumizol inhibits the reaction [[6-fluorotestosterone co-treated with Norgestrel] binds to and results in increased activity of AR protein] (PMID 33049310)
- Trifluralin inhibits the reaction [[6-fluorotestosterone co-treated with Norgestrel] binds to and results in increased activity of AR protein] (PMID 33049310)
- Triiodothyronine inhibits the reaction [[6-fluorotestosterone co-treated with Norgestrel] binds to and results in increased activity of AR protein] (PMID 33049310)
- triphenyl phosphate inhibits the reaction [[6-fluorotestosterone co-treated with Norgestrel] binds to and results in increased activity of AR protein] (PMID 33049310)
- tris(1,3-dichloro-2-propyl)phosphate inhibits the reaction [[6-fluorotestosterone co-treated with Norgestrel] binds to and results in increased activity of AR protein] (PMID 33049310)
- triticonazole inhibits the reaction [[6-fluorotestosterone co-treated with Norgestrel] binds to and results in increased activity of AR protein] (PMID 33049310)
- vinclozolin inhibits the reaction [[6-fluorotestosterone co-treated with Norgestrel] binds to and results in increased activity of AR protein] (PMID 33049310)
